Organism: Xanthomonas citri pv. citri (strain 306)

Member: 3-deoxy-D-manno-octulosonic acid kinase, gene kdkA (XAC1095), UniProt Q8PNH3, EC 2.7.1.166
  an alpha-Kdo-(2->6)-lipid IVA + ATP = a 4-O-phospho-alpha-Kdo-(2->6)-lipid IVA + ADP + H(+) [RHEA:74271]
  Location: Cell inner membrane; Peripheral membrane protein; Cytoplasmic side
  Evidence for the pathway: by sequence model

Pathway: LPS core biosynthesis (bacterial outer membrane biogenesis) in Xanthomonas citri pv. citri (strain 306).
